(13S,14R)-1,13-dihydroxy-N-methylcanadine (cpd32652) in ModelSEED biochemistry

formula C21H24NO6, charge 1, mass 386.424; SMILES COc1ccc2c(c1OC)C[N+]1(C)CCc3cc4c(c(O)c3[C@@H]1[C@H]2O)OCO4; InChIKey NEHFHOHLVOGDCL-HVHHGIHYSA-O

Synonyms: (13S,13aR)-13,14-dihydroxy-9,10-dimethoxy-7-methyl-5,8,13,13a-tetrahydro-6H-[1,3]dioxolo[4,5-g]isoquinolino[3,2-a]isoquinolin-7-ium

MetaCyc CPD-21505; ChEBI 141639

Formed in:
- O2 + Reduced flavin + (S)-1-hydroxy-N-methylcanadine <=> H2O + H+ + Flavin + (13S,14R)-1,13-dihydroxy-N-methylcanadine (rxn47592, EC 1.14.14.fk)
- O2 + (S)-1-hydroxy-N-methylcanadine + reduced [NADPH--hemoprotein reductase] <=> H2O + H+ + (13S,14R)-1,13-dihydroxy-N-methylcanadine + oxidized [NADPH--hemoprotein reductase] (rxn54281)
Consumed in:
- Acetyl-CoA + (13S,14R)-1,13-dihydroxy-N-methylcanadine <=> CoA + (13S,14R)-13-O-acetyl-1-hydroxy-N-methylcanadine (rxn43677, EC 2.3.1.df)